Arsenates
Danio rerio, Comparative Toxicogenomics Database, MeSH D001149

Interactions in context:
- Phosphates inhibits the reaction [SLC34A2A protein results in increased uptake of Arsenates] (PMID 21854209)
- SLC34A2A protein results in increased uptake of Arsenates (PMID 21854209)
